Relations of Homo sapiens MAN1C1 in Comparative Toxicogenomics Database, through Pathway Commons
This database curates links between chemicals and genes. Its gene-to-gene pairs are inferred by rule, often only because both genes are linked to the same chemical, so the cited papers may not show a direct effect.

MAN1C1 has its expression controlled by NOG [PMID 27188386].
MAN1C1 is affected by 2-palmitoylglycerol [PMID 37199045]; 4,4'-sulfonyldiphenol [PMID 31601247]; 4-\{[(5,5,8,8-tetramethyl-5,6,7,8-tetrahydronaphthalen-2-yl)carbonyl]amino\}benzoic acid [PMID 16982809]; Arsenic Trioxide [PMID 26705709]; Licochalcone B [PMID 33647349]; N(alpha)-methyl-L-tryptophan [PMID 31054353]; O-methyleugenol [PMID 32234424]; Rosiglitazone [PMID 16982809]; S-(1,2-dichlorovinyl)-L-cysteine [PMID 35811015]; acrylamide [PMID 32763439]; aflatoxin B1 [PMID 20106945, 27153756, 30157460]; all-trans-retinoic acid [PMID 23830798, 33167477]; benzo[a]pyrene [PMID 20064835, 20106945, 30157460, 32234424]; benzo[e]pyrene [PMID 30157460]; beta-naphthoflavone [PMID 32858204]; bisphenol A [PMID 25047013, 25181051, 27685785, 29275510, 30816183, 31601247 and 4 more]; calcitriol [PMID 16002434]; carbamazepine [PMID 25979313]; cyclosporin A [PMID 20106945]; disodium selenite [PMID 18175754]; dorsomorphin [PMID 27188386]; doxorubicin [PMID 29803840]; fulvestrant [PMID 31601247]; lipopolysaccharide [PMID 35811015]; mercury dibromide [PMID 26272509, 27188386].
MAN1C1 is affected by methapyrilene [PMID 30157460]; methyl methanesulfonate [PMID 23649840]; p-chloromercuribenzoic acid [PMID 26272509, 27188386]; paracetamol [PMID 29067470, 33387578]; phenylmercury acetate [PMID 26272509, 27188386]; propanal [PMID 26079696]; silicon dioxide [PMID 25895662]; sunitinib [PMID 31533062]; trichostatin A [PMID 24935251]; valproic acid [PMID 23179753, 25979313, 26272509, 27188386, 28001369, 29154799]; zoledronic acid [PMID 24714768].